# SETD6 (SET domain containing 6, protein lysine methyltransferase)

Organism: Homo sapiens
Source: iPTMnet

Substrates (methylation sites) (1):
- SETD6 (SET domain containing 6, protein lysine methyltransferase): K179 (UniProt); K372 (UniProt); K39 (UniProt); PMID 30189201
